Deleted entry
EC 5.4.99.10
Class: Isomerases > Intramolecular transferases > Transferring other groups

Comment:
* Deleted entry: isomaltulose synthetase. Now included with EC 5.4.99.11, isomaltulose synthase

History:
* EC 5.4.99.10 created 1984, deleted 1992
